SHB (Homo sapiens): relations recorded in Comparative Toxicogenomics Database
This database curates links between chemicals and genes. Its gene-to-gene pairs are inferred by rule, often only because both genes are linked to the same chemical, so the cited papers may not show a direct effect.

SHB has its expression controlled by NOG [PMID 27188386].
SHB is affected by 17beta-estradiol [PMID 12154049, 31614463]; 4,4'-sulfonyldiphenol [PMID 31601247]; CGP 52608 [PMID 28238834]; FR900359 [PMID 37730182]; N(alpha)-methyl-L-tryptophan [PMID 31054353]; Resveratrol [PMID 12154049, 23557933]; Selenium [PMID 19244175]; Zinc deficiency [PMID 18593933]; afimoxifene [PMID 12154049]; aflatoxin B1 [PMID 30157460]; antimycin A [PMID 33512557]; atrazine [PMID 22378314]; azathioprine [PMID 22623647]; benzo[a]pyrene [PMID 26238291]; benzo[a]pyrene diol epoxide I [PMID 19150397]; benzo[e]pyrene [PMID 30157460]; bisphenol A [PMID 31601247]; bisphenol F [PMID 31601247]; cadmium dichloride [PMID 12760830]; caffeine [PMID 35688186]; cyclosporin A [PMID 20106945, 25562108]; diazinon [PMID 22964155]; dorsomorphin [PMID 27188386]; entinostat [PMID 26272509, 27188386]; ethyl methanesulfonate [PMID 23649840].
SHB is affected by ethylparaben [PMID 37690743]; fulvestrant [PMID 31601247]; gold molecular entity [PMID 34973136]; leflunomide [PMID 28988120]; methapyrilene [PMID 30157460]; methotrexate [PMID 24449571]; methyl methanesulfonate [PMID 23649840]; methylmercury chloride [PMID 28001369]; panobinostat [PMID 26272509, 27188386]; paracetamol [PMID 29067470, 33387578]; phenylmercury acetate [PMID 26272509, 27188386]; polychlorobiphenyl [PMID 21334430]; raloxifene hydrochloride [PMID 14699072]; sodium arsenite [PMID 12760830]; tamoxifen [PMID 14699072]; thapsigargin [PMID 22378314]; trichostatin A [PMID 24935251]; triclosan [PMID 30510588]; urethane [PMID 28818685]; valproic acid [PMID 23179753, 24935251, 27188386, 29154799].
SHB is in a complex with RORA.